Kinetic measurements of one enzymatic reaction
Escherichia coli: Aldehyde-lyases (EC 4.1.2), hpcH (Q47098). Source: Comparison of two metal-dependent pyruvate aldolases related by convergent evolution: substrate specificity, kinetic mechanism, and substrate channeling (PMID 20364820).
  - forward direction; cofactor Co2+; rate law Michaelis-Menten; recombinant; pH 8, 25 °C; concentration(unknown compound) 0.0077 mg/ml, concentration(Pyruvate) 0.1 M, kcat 203.8 ± 7.7 s^-1, concentration(Co2+) 0.002 M, Km(Succinate semialdehyde) 0.0091 ± 0.0009 M, kcat/Km(Succinate semialdehyde) 2.25e+04 ± 2300 M^-1 s^-1

Reaction: Pyruvate + Succinate semialdehyde <-> 4-Hydroxy-2-oxo-heptandioate (SABIO-RK)
Pathways: Tyrosine metabolism
KEGG Reaction: R01645
MetaNetX Reaction: MNXR151147
Rhea Reaction: 25790
MetaCyc Reaction: 4-HYDROXY-2-KETOPIMELATE-LYSIS-RXN